Relations of Homo sapiens ADAMTS9-AS1 in Comparative Toxicogenomics Database, through Pathway Commons

ADAMTS9-AS1 is affected by aristolochic acid A [PMID 33212167]; gold molecular entity [PMID 34973136].